iEC1368_DH5a: Methionine Metabolism
Organism: Escherichia coli DH5[alpha]
14 reactions and 14 genes.
The model file names no subsystems; reactions are grouped by the subsystem or pathway that their identifiers have in BiGG, VMH, KEGG or MetaCyc, so a group may be only a fragment of its pathway.

- S-Adenosyl-L-homocysteine + H2O -> Adenine + S-Ribosyl-L-homocysteine in the cytosol. S-adenosylhomocysteine nucleosidase (EC 3.2.2.9), encoded by Mtn. Rhea 17806, 17808; KEGG R00194; MetaNetX MNXR95625.
- S-Ribosyl-L-homocysteine -> 4,5-dihydroxy-2,3-pentanedione + L-Homocysteine in the cytosol. S-ribosylhomocysteine cleavage enzyme (EC 4.4.1.21), encoded by LuxS. Rhea 17754, 17753; KEGG R01291; MetaNetX MNXR104026.
- 4,5-dihydroxy-2,3-pentanedione -> (2R,4S)-2-methyl-2,4-dihydroxydihydrofuran-3-one in the cytosol. 4,5-dihydroxy-2,3-pentanedione cyclization (spontaneous), spontaneous (no gene). Rhea 35157, 35158; MetaNetX MNXR97442.
- H2O + (2R,4S)-2-methyl-2,4-dihydroxydihydrofuran-3-one -> (2R,4S)-2-methyl-2,3,3,4-tetrahydroxytetrahydrofuran in the cytosol. (2R,4S)-2-methyl-2,3,3,4-tetrahydroxytetrahydrofuran synthesis (spontaneous), spontaneous (no gene). Rhea 35161, 35162; MetaNetX MNXR101756.
- 4,5-dihydroxy-2,3-pentanedione -> H2O + 4-hydroxy-5-methyl-3(2H)-furanone in the cytosol. 4,5-dihydroxy-2,3-pentanedione cyclization (spontaneous), spontaneous (no gene). MetaNetX MNXR97441.
- 5-Methyltetrahydrofolate + L-Homocysteine -> H+ + L-Methionine + 5,6,7,8-Tetrahydrofolate in the cytosol. Methionine synthase (EC 2.1.1.13), encoded by MetH or MetE. Rhea 11173, 11175; KEGG R00946; MetaNetX MNXR101481.
- ATP + H2O + L-Methionine -> S-Adenosyl-L-methionine + Phosphate + Diphosphate in the cytosol. Methionine adenosyltransferase (EC 2.5.1.6), encoded by MetK. Rhea 21082, 21081; KEGG R00177; MetaNetX MNXR101407.
- Hydrogen peroxide + L-Methionine -> H2O + L-Methionine Sulfoxide in the cytosol. Methionine oxidation (spontaneous), spontaneous (no gene). MetaNetX MNXR101479.
- L-Methionine Sulfoxide + Reduced thioredoxin -> H2O + L-Methionine + Oxidized thioredoxin in the cytosol. L-methionine-S-oxide reductase (EC 1.8.4.14, 1.8.4.13), encoded by (MsrA and TrxC) or (MsrA and TrxA) or (BisC and TrxC) or (BisC and TrxA). KEGG R02025; MetaNetX MNXR101484.
- Hydrogen peroxide + L-Methionine -> H2O + L-methionine-R-sulfoxide in the cytosol. Methionine oxidation 2 (spontaneous), spontaneous (no gene). MetaNetX MNXR138590.
- L-methionine-R-sulfoxide + Reduced thioredoxin -> H2O + L-Methionine + Oxidized thioredoxin in the cytosol. L-methionine-R-sulfoxide reductase (EC 1.8.4.14), encoded by (MsrB and TrxC) or (MsrB and TrxA). KEGG R07608; MetaNetX MNXR138594.
- L-Homoserine + Succinyl-CoA -> CoA + O-Succinyl-L-homoserine in the cytosol. Homoserine O-succinyltransferase (EC 2.3.1.46), encoded by MetA. Rhea 22010, 22011; KEGG R01777; MetaNetX MNXR100741.
- L-Cysteine + O-Succinyl-L-homoserine -> L-Cystathionine + H+ + Succinate in the cytosol. O-succinylhomoserine lyase (L-cysteine) (EC 2.5.1.48), encoded by MetB. Rhea 20398, 20399; KEGG R03260; MetaNetX MNXR104380.
- L-Cystathionine + H2O -> L-Homocysteine + Ammonium + Pyruvate in the cytosol. Cystathionine b-lyase (EC 4.4.1.8), encoded by MalY or MetC. Rhea 13967, 13965; KEGG R01286; MetaNetX MNXR96469.

Genes: Mtn, MalY, MetC, MetA, MetK, MetH, MetE, MsrA, TrxC, TrxA, BisC, MsrB, LuxS, MetB